# Thiazide diuretic
KEGG drug group DG01749

Class
* Cardiovascular agent
* DG03231  Antihypertensive
* DG01690  Sulfonamide diuretic

Members
* D00650  Bendroflumethiazide (JAN/USP/INN)
* D00654  Hydroflumethiazide (JAN/USP/INN)
* D00340  Hydrochlorothiazide (JP19/USP/INN)  <JP/US>
* Chlorothiazide
* D00519  Chlorothiazide (JAN/USP/INN)  <US>
* D03471  Chlorothiazide sodium (USP)  <US>
* D00657  Polythiazide (JAN/USAN/INN)
* D00658  Trichlormethiazide (JP19/USP/INN)  <JP>
* D02061  Cyclopenthiazide (JAN/USAN/INN)
* D00656  Methyclothiazide (JAN/USP/INN)
* D01256  Cyclothiazide (JAN/USAN/INN)
* D07172  Mebutizide (INN)
* D01246  Benzylhydrochlorothiazide (JAN)
* D00651  Benzthiazide (JAN/INN)
* D01241  Penflutizide (JAN/INN)
* D01247  Ethiazide (JAN/INN)
* D02453  Flumethiazide (INN)
* D02838  Althiazide (USAN); Altizide (INN)
* D03189  Buthiazide (USAN); Butizide (INN)
* D04033  Epithiazide (USAN); Epitizide (INN)
* D04976  Methalthiazide (USAN)

Comment
* ATC code: C03AA
